Caption: Phosphonic acid synthesis based on inorganic sources of phosphorous; pathway proved by the existence of vinyl phosphonic acid in the Murchison meteorite (De Graaf et al., ).
Paper: The Astrobiology Primer v2.0. Shawn D. Domagal-Goldman, et al. Astrobiology. 2016 Aug 1;16(8):561-653. PMC5008114, F10
Pathway figure: The Astrobiology Primer v2.0
